# 11beta,21-Dihydroxy-5beta-pregnane-3,20-dione
KEGG compound C05475
Also called: 5beta-Pregnane-11beta,21-diol-3,20-dione

Properties:
Formula: C21H32O4
Exact mass: 348.2301
Mol weight: 348.48

Reactions:
11beta,21-Dihydroxy-5beta-pregnane-3,20-dione + NADP+ <=> Corticosterone + NADPH + H+ (R03850, EC 1.3.1.3)
Tetrahydrocorticosterone + NAD+ <=> 11beta,21-Dihydroxy-5beta-pregnane-3,20-dione + NADH + H+ (R04837, EC 1.1.1.50)
Tetrahydrocorticosterone + NADP+ <=> 11beta,21-Dihydroxy-5beta-pregnane-3,20-dione + NADPH + H+ (R04838, EC 1.1.1.50)

Pathways:
Steroid hormone biosynthesis (map00140)

Classification:
Lipids > ST  Sterol lipids > ST02 Steroids > ST0203 C21 steroids (gluco/mineralocorticoids, progestogins) and derivatives

Cross-references:
CAS: 566-01-8
PubChem: 7835
ChEBI: 173194 86381
LIPIDMAPS: LMST02030188
NIKKAJI: J401.582G
